# References for The Omp50 Porin (Omp50 Porin) Family (TC 1.B.60)

Bolla, J.M. (2003). Purification of Omp50, a minor porin of Campylobacter jejuni. Methods Mol Biol 228: 131-138.
Bolla, J.M., E. Dé, A. Dorez, and J.M. Pagès. (2000). Purification, characterization and sequence analysis of Omp50,a new porin isolated from Campylobacter jejuni. Biochem. J. 352Pt3: 637-643.
Dedieu, L., J.M. Pagès, and J.M. Bolla. (2008). The omp50 gene is transcriptionally controlled by a temperature-dependent mechanism conserved among thermophilic Campylobacter species. Res. Microbiol. 159: 270-278.
Hazlett, K.R., D.L. Cox, M. Decaffmeyer, M.P. Bennett, D.C. Desrosiers, C.J. La Vake, M.E. La Vake, K.W. Bourell, E.J. Robinson, R. Brasseur, and J.D. Radolf. (2005). TP0453, a concealed outer membrane protein of Treponema pallidum, enhances membrane permeability. J. Bacteriol. 187: 6499-6508.
Luthra, A., G. Zhu, D.C. Desrosiers, C.H. Eggers, V. Mulay, A. Anand, F.A. McArthur, F.B. Romano, M.J. Caimano, A.P. Heuck, M.G. Malkowski, and J.D. Radolf. (2011). The transition from closed to open conformation of Treponema pallidum outer membrane-associated lipoprotein TP0453 involves membrane sensing and integration by two amphipathic helices. J. Biol. Chem. 286: 41656-41668.